# Epidermis, corolla (part 1 of 2)

Organism: Nicotiana attenuata
Source: GreenCells
Tissue: corolla

Markers from single-cell data (mRNA) (2004):
- LOC109229308 (glycerol-3-phosphate 2-O-acyltransferase 6)
- LOC109221692
- LOC109231224
- LOC109212354
- LOC109235407
- LOC109209019
- LOC109226616
- LOC109241935
- LOC109229749
- LOC109205392
- LOC109241735
- LOC109221570
- LOC109216880
- LOC109221438
- LOC109237082
- LOC109244420
- LOC109216615
- SWEET9_0
- LOC109238732
- LOC109216579
- LOC109209571
- LOC109230613
- DI19-4_2
- LOC109212385
- LOC109211576
- LOC109220312
- LOC109228890
- LOC109214236
- LOC109237604
- LOC109236761
- LOC109227488
- LOC109218056
- LOC109206405
- LOC109237029
- LOC109243464
- LOC109209992
- LOC109233329
- LOC109225544
- LOC109215768
- LOC109224352
- A4A49_34506
- LOC109215846
- A4A49_52264
- LOC109218818
- LOC109228782
- LOC109237251
- LOC109221755
- LOC109220772
- LOC109226617
- LOC109221361
- LOC109218373
- LOC109211635
- A4A49_10210
- A4A49_59920
- LOC109221395
- ANP2_1
- LOC109220375
- LOC109239776 (serine/threonine-protein kinase AFC2-like)
- LOC109207413
- LOC109224907
- LOC109212860 (myosin-6-like)
- LOC109233996
- LOC109227466
- A4A49_15933
- LOC109237810
- LOC109237371
- LOC109244726
- LOC109225382
- A4A49_25324
- LOC109208680 (GPI ethanolamine phosphate transferase 3)
- LOC109209977
- LOC109224813
- LOC109210896
- LOC109239425
- LOC109237428
- LOC109226791
- LOC109217443 (uncharacterized LOC109217443)
- LOC109220490
- LOC109225592
- LOC109218940
- LOC109227462
- LOC109241759
- LOC109222346
- LOC109221504
- LOC109229009
- LOC109234444
- LOC109232933
- LOC109234006
- LOC109237040
- LOC109228690
- LOC109235512
- LOC109226596
- LOC109243680
- LOC109209128
- LOC109217903
- LOC109217216
- LOC109238975
- LOC109210874
- LOC109220608
- LOC109207832
- LOC109241034
- LOC109214251
- LOC109225984
- LOC109213559
- LOC109215317 (internal alternative NAD(P)H-ubiquinone oxidoreductase A2, mitochondrial-like)
- LOC109237975
- LOC109214973 (cation-chloride cotransporter 1-like)
- LOC109206543 (probable galacturonosyltransferase 14)
- LOC109227568
- LOC109214537 (ethylene-responsive transcription factor ERF061-like)
- LOC109215992
- LOC109234133 (lysM domain receptor-like kinase 3)
- LOC109220414
- LOC109226555
- LOC109242364
- LOC109220536
- LOC109214120 (protein EXPORTIN 1A)
- LOC109218181
- LOC109210335
- LOC109205445 (probable inactive poly [ADP-ribose] polymerase SRO2)
- LOC109210760
- LOC109240243
- LOC109229523
- LOC109235489
- LOC109213858
- LOC109209781
- LOC109231722
- LOC109227500 (B3 domain-containing transcription repressor VAL1-like)
- LOC109223938
- LOC109231098
- LOC109244176
- LOC109225166
- LOC109215559
- LOC109233325
- LOC109230736
- LOC109210709
- LOC109214594
- LOC109237303
- LOC109234009
- LOC109225815
- LOC109232110
- LOC109212995
- LOC109232554
- LOC109242277
- LOC109211263
- LOC109232177
- LOC109217867
- LOC109218239
- LOC109206241 (HSP-interacting protein)
- LOC109219726
- LOC109237210
- LOC109230940
- LOC109218444
- LOC109217175
- LOC109206165
- LOC109232924
- LOC109225840 (uncharacterized LOC109225840)
- LOC109234581 (pathogenesis-related homeodomain protein)
- LOC109208226
- LOC109214617
- LOC109218988
- LOC109211836
- LOC109224026
- LOC109207671
- LOC109231382
- LOC109225363
- LOC109217977
- LOC109242247
- NUCL2
- LOC109211710
- LOC109235252
- A4A49_05063
- LOC109223458
- LOC109217581
- LOC109243146
- LOC109214530
- LOC109213167 (eukaryotic translation initiation factor 4B3)
- LOC109235782
- LOC109209307
- LOC109223581
- LOC109220662
- LOC109236786
- LOC109243385
- LOC109241496
- LOC109223522
- LOC109209086
- LOC109244974
- LOC109232413
- LOC109217188
- LOC109223905
- LOC109205397
- LOC109242393
- LOC109244785
- LOC109212089
- LOC109210759
- LOC109205334
- LOC109232056
- LOC109228802
- LOC109210584
- LOC109213070
- LOC109221746
- LOC109225657
- LOC109205441
- LOC109239820
- LOC109234535
- LOC109223883
- LOC109214042
- LOC109235376
- LOC109224983 (coenzyme Q-binding protein COQ10 homolog, mitochondrial)
- LOC109205332
- LOC109217231
- LOC109237376
- LOC109206065
- LOC109240415
- LOC109212014
- LOC109208587 (zinc finger AN1 domain-containing stress-associated protein 12)
- LOC109217937
- LOC109214180
- LOC109213832
- LOC109235240
- LOC109227193
- LOC109205704
- LOC109223622
- LOC109211030
- A4A49_07124
- LOC109207708
- LOC109238559
- LOC109212886
- LOC109235419 (RNA-binding protein 25)
- LOC109229161
- LOC109238822
- LOC109238753
- LOC109218080
- LOC109233149
- LOC109237386
- LOC109206994 (SAC3 family protein A)
- LOC109236971
- LOC109219952
- LOC109212067
- LOC109242788
- LOC109232064
- LOC109232888
- LOC109217942
- LOC109226717
- LOC109219963
- LOC109227405
- LOC109219354 (topless-related protein 4)
- LOC109229622
- LOC109242156
- LOC109238980
- LOC109243565
- LOC109215187
- LOC109244749
- LOC109229636
- LOC109225143
- LOC109240468
- LOC109212809
- LOC109215231
- LOC109223416
- LOC109216445
- LOC109215227
- LOC109239009
- LOC109235609
- LOC109228462
- LOC109240373
- LOC109225339
- LOC109238724
- LOC109233406
- LOC109215703
- LOC109241242
- LOC109238889
- LOC109238981
- LOC109217118
- LOC109232876
- LOC109225270
- LOC109209726
- LOC109230954 (ABC transporter C family member 2-like)
- LOC109220452
- LOC109227445
- LOC109216129
- LOC109209784
- LOC109239822
- LOC109231411
- LOC109229264
- LOC109244743
- LOC109224775
- LOC109242104 (4-coumarate--CoA ligase-like 9)
- LOC109223383
- LOC109227291 (3-ketoacyl-CoA synthase 11-like)
- LOC109211228
- LOC109225288
- LOC109238555
- LOC109209258
- LOC109228634
- LOC109209731
- LOC109210527
- A4A49_37203
- LOC109223951
- LOC109239778
- LOC109216478
- LOC109210240
- BGLU18_0
- LOC109241684
- LOC109209198 (bromodomain and WD repeat-containing protein 1-like)
- LOC109216527
- LOC109244239
- LOC109222581
- LOC109225304
- LOC109215336
- LOC109213510
- LOC109210474
- LOC109216255
- LOC109236742
- LOC109208197
- LOC109227348
- LOC109211553
- LOC109232986
- LOC109227167
- LOC109216200
- LOC109228699
- LOC109219305
- LOC109227508
- LOC109205249
- LOC109227341
- LOC109220879
- LOC109205677
- LOC109216783
- LOC109205816
- LOC109210072
- LOC109223685
- LOC109237297
- LOC109237750
- LOC109232142
- LOC109230203
- LOC109240753
- LOC109211106
- LOC109242353
- LOC109226457
- LOC109239207 (phospholipase SGR2)
- LOC109212226
- LOC109221658
- LOC109214427
- LOC109227004
- LOC109208243 (mitogen-activated protein kinase 3)
- LOC109211240
- LOC109243732
- LOC109232128
- LOC109243138
- LOC109237061
- LOC109229691
- LOC109214426
- LOC109213747
- LOC109229156
- LOC109214641
- LOC109238297
- LOC109213165
- LOC109219400 (protein COFACTOR ASSEMBLY OF COMPLEX C SUBUNIT B CCB2, chloroplastic)
- LOC109209023
- LOC109216890
- LOC109209801
- LOC109210629 (putative glycerol-3-phosphate transporter 5)
- LOC109223197
- LOC109219976
- LOC109234198
- LOC109240412
- LOC109231340
- LOC109242650
- LOC109210040 (probable WRKY transcription factor 7)
- LOC109223540
- LOC109205631
- LOC109209340
- LOC109236618
- LOC109210969
- LOC109207318
- A4A49_62791
- LOC109213293
- LOC109210803
- LOC109214298
- LOC109224278
- LOC109224910 (protein DA1)
- LOC109238514
- LOC109212436
- LOC109231043 (deoxyhypusine synthase)
- LOC109224582
- LOC109244500
- LOC109227976 (anamorsin homolog)
- LOC109216960
- LOC109227352
- LOC109216500
- LOC109206153 (THO complex subunit 2)
- LOC109242769
- LOC109233126
- LOC109216917
- LOC109207787 (NAC domain-containing protein 62-like)
- LOC109225369
- LOC109237039
- LOC109213980
- LOC109219475
- LOC109237717
- LOC109224774
- LOC109226941
- LOC109228463
- LOC109223514
- LOC109238574
- LOC109211293
- LOC109224046
- LOC109211091
- LOC109223336
- LOC109217799
- LOC109231977
- LOC109209587
- LOC109219127
- LOC109220891
- LOC109239596
- LOC109213275
- LOC109244248
- LOC109225585
- LOC109208270
- LOC109241295
- LOC109238935
- LOC109209712
- LOC109233391
- LOC109240271
- LOC109235659
- LOC109234605 (transcription initiation factor TFIID subunit 1)
- LOC109216358
- LOC109234455 (putative clathrin assembly protein At2g25430)
- LOC109214926
- LOC109232131
- LOC109240641
- LOC109234317
- LOC109217917
- LOC109213587
- LOC109211530
- LOC109215659
- LOC109241678 (uncharacterized LOC109241678)
- LOC109237847
- LOC109223501
- LOC109232018
- LOC109239999
- LOC109207039
- LOC109216168
- LOC109213439
- LOC109213026
- LOC109223826
- LOC109229231
- LOC109212002
- LOC109225851
- LOC109229167
- LOC109234169 (uncharacterized LOC109234169)
- LOC109212563
- LOC109240692
- LOC109228737
- LOC109206225
- LOC109239993
- A4A49_31865
- LOC109237489
- LOC109243178
- LOC109221070
- LOC109235598
- A4A49_26226
- LOC109211793
- LOC109237439
- LOC109224984
- LOC109235243
- LOC109223721 (calcium-dependent protein kinase 10-like)
- LOC109209361
- LOC109238539
- LOC109215626
- LOC109225207
- LOC109207508
- LOC109242386
- LOC109223723 (protein NRT1/ PTR FAMILY 2.11-like)
- LOC109239600
- LOC109207040
- LOC109241119
- LOC109223672
- LOC109217501
- LOC109223840
- LOC109235544
- LOC109217100
- LOC109214398
- LOC109213913
- LOC109226690
- LOC109213654
- LOC109220079
- LOC109229064
- LOC109217934
- LOC109221030
- LOC109210732
- LOC109237516
- LOC109209358
- LOC109214701
- LOC109243691
- LOC109227195
- LOC109212966
- LOC109212106
- LOC109235261
- LOC109215786 (protein TIFY 10A-like)
- LOC109226950
- LOC109244645
- LOC109212254
- LOC109223939
- LOC109205219
- LOC109217212
- LOC109218669
- LOC109240174
- LOC109206340
- LOC109237963
- LOC109207481
- LOC109243577
- LOC109234386
- LOC109208763
- LOC109242848
- LOC109229593
- LOC109217971 (serine/threonine-protein kinase PEPKR2)
- LOC109209864
- LOC109234453 (topless-related protein 4-like)
- LOC109243608
- LOC109233169
- LOC109231249
- LOC109229650
- LOC109228616
- LOC109218122
- LOC109217230
- LOC109214106 (uncharacterized LOC109214106)
- LOC109235254 (uncharacterized LOC109235254)
- LOC109234615
- LOC109237796
- LOC109243402
- LOC109226743
- LOC109229460 (serine/threonine-protein kinase ATG1c-like)
- LOC109222814
- LOC109224015
- LOC109242776
- LOC109211111
- LOC109221027
- LOC109231064
- LOC109236506
- LOC109214985
- LOC109243022
- LOC109211883
- LOC109219177
- LOC109217157
- LOC109223960
- LOC109212736
- LOC109205693
- LOC109213784
- LOC109217313
- LOC109231412
- LOC109239695
- LOC109231276
- LOC109242314
- LOC109243461
- LOC109206326
- LOC109206007
- LOC109221156 (kinesin-like protein KIN-7K, chloroplastic)
- LOC109238075
- LOC109207588
- A4A49_08205
- LOC109224922
- LOC109236753
- LOC109240689
- LOC109231246
- LOC109223361
- LOC109244068
- LOC109209464
- LOC109231204
- LOC109209507 (nucleolin-like)
- LOC109210918
- LOC109220784 (uncharacterized LOC109220784)
- LOC109227489 (SNAP25 homologous protein SNAP33-like)
- LOC109215692
- LOC109241490
- LOC109229309 (U-box domain-containing protein 16)
- LOC109223822
- A4A49_41915
- LOC109206536
- LOC109230978
- LOC109219694
- LOC109233125
- LOC109228657
- LOC109234059
- LOC109236663
- LOC109216435 (uncharacterized LOC109216435)
- LOC109238390
- LOC109239404
- LOC109244268
- LOC109234126
- LOC109213588
- LOC109240345
- LOC109214698
- LOC109241554
- LOC109224064
- LOC109213361
- LOC109213596
- A4A49_16627
- LOC109235242
- LOC109240492
- LOC109216818 (uncharacterized protein C5E4.10c)
- LOC109236412
- LOC109230927
- LOC109228770
- LOC109212676
- LOC109232373
- LOC109240329
- LOC109207517
- LOC109232880
- LOC109213826
- A4A49_30534
- LOC109238071
- LOC109227438
- LOC109235156
- LOC109233395
- LOC109214532
- LOC109225300 (OBERON-like protein)
- LOC109210211
- LOC109240051
- CTN_1
- LOC109209191
- LOC109208102
- LOC109219891 (protein STABILIZED1)
- LOC109237330
- LOC109231334 (phosphatidylinositol 4-kinase gamma 7-like)
- LOC109214060
- LOC109223552
- LOC109244198
- LOC109240888
- LOC109205521
- LOC109217539
- LOC109236650
- LOC109239597
- LOC109239863
- LOC109214839
- LOC109223790
- LOC109215240
- LOC109244592
- LOC109216788
- LOC109230878
- LOC109212022
- LOC109206732
- LOC109241070
- LOC109207308 (187-kDa microtubule-associated protein AIR9-like)
- LOC109208205
- LOC109229511
- LOC109227080
- LOC109205857 (calcium-transporting ATPase 4, endoplasmic reticulum-type-like)
- LOC109233036
- LOC109212100
- LOC109224945 (probable receptor-like protein kinase At5g47070)
- LOC109237894
- LOC109244998
- LOC109243485
- LOC109232949
- LOC109237522
- LOC109229067
- LOC109238797
- LOC109212558
- LOC109229500 (E3 ubiquitin-protein ligase RBBP6-like)
- LOC109237659
- LOC109211823
- LOC109235990
- LOC109221301
- LOC109229188
- LOC109238123
- LOC109231324 (ACT domain-containing protein ACR8-like)
- LOC109215754
- LOC109227292
- LOC109240809
- LOC109205691
- LOC109214172
- LOC109213585
- LOC109209776
- LOC109232157
- LOC109210266
- LOC109213488
- LOC109237025
- LOC109237470
- LOC109242310
- LOC109236879
- LOC109234579
- LOC109228074
- LOC109233430
- LOC109238974
- LOC109240910
- LOC109237427
- LOC109224101
- LOC109207072
- LOC109212707
- LOC109239957
- LOC109208831
- LOC109237436
- LOC109235519
- LOC109221085
- LOC109244623
- LOC109243498
- LOC109226462
- LOC109216709
- LOC109234348
- LOC109223730
- LOC109229146
- LOC109212282
- LOC109225049
- LOC109233177
- LOC109239361
- LOC109217334
- LOC109208664
- LOC109239268
- LOC109221482 (uncharacterized LOC109221482)
- LOC109219070
- LOC109205418
- LOC109234234
- LOC109240019
- LOC109215723
- LOC109212954
- LOC109241480
- LOC109213218
- LOC109211899
- LOC109217862
- LOC109210971
- LOC109230935
- LOC109237432
- LOC109219497
- LOC109210379
- LOC109220900
- LOC109229199
- LOC109207174
- LOC109239401
- LOC109236735
- LOC109225205
- NAD7_0
- LOC109207844
- LOC109216915
- LOC109232961
- LOC109210180
- LOC109218534
- LOC109216912
- LOC109216230
- LOC109227162 (uncharacterized LOC109227162)
- LOC109231285
- LOC109210223 (uncharacterized LOC109210223)
- LOC109207440
- LOC109210881 (protein transport protein SEC31 homolog B)
- A4A49_13090
- LOC109233155
- LOC109209518
- LOC109206359
- LOC109214654
- LOC109219734
- LOC109210780
- LOC109216057
- LOC109223917
- LOC109209816
- LOC109241290
- LOC109211123
- LOC109233001 (2-oxoglutarate dehydrogenase, mitochondrial-like)
- LOC109240964
- LOC109206008 (tetraspanin-8-like)
- LOC109230702
- LOC109216983
- LOC109216498
- LOC109234393 (26S protease regulatory subunit 6B homolog)
- LOC109227253
- LOC109225347
- LOC109215936
- LOC109235444
- LOC109236983
- LOC109225334 (clustered mitochondria protein)
- LOC109238593
- LOC109229674 (diaminopimelate decarboxylase 1, chloroplastic-like)
- A4A49_22872
- UBQ10_2
- LOC109241093
- A4A49_31596
- LOC109218678
- LOC109239344
- LOC109238421
- LOC109233405
- LOC109243994 (random slug protein 5-like)
- LOC109207770 (chalcone synthase 2)
- LOC109213146
- LOC109210875
- LOC109229489
- LOC109217044
- LOC109237327
- LOC109215975
- LOC109231400
- LOC109223985
- LOC109214768
- LOC109228383 (RING-H2 finger protein ATL72-like)
- LOC109212491
- LOC109205853
- LOC109241239
- LOC109206989
- LOC109235308
- LOC109219964
- CHI
- LOC109243959
- LOC109207627
- LOC109210003
- LOC109225736
- LOC109223743
- LOC109234961
- LOC109209519
- LOC109225433
- LOC109223896 (4-coumarate--CoA ligase 1)
- LOC109244473
- LOC109219902
- LOC109212576
- LOC109207785
- LOC109208242
- LOC109240382
- LOC109206769
- LOC109234112
- LOC109219966
- LOC109206106
- LOC109227969
- LOC109239615
- LOC109236569
- LOC109239655
- LOC109219202
- LOC109237231
- LOC109235269
- LOC109235715
- LOC109223466
- LOC109243689
- LOC109213328
- LOC109233000 (WAT1-related protein At2g39510-like)
- LOC109217082
- LOC109215487
- LOC109236765
- LOC109228814 (probable NAD(P)H dehydrogenase (quinone) FQR1-like 3)
- LOC109238661 (probable chalcone--flavonone isomerase 3)
- LOC109231113
- A4A49_29258
- LOC109232305
- LOC109242315 (cysteine proteinase COT44-like)
- LOC109215399
- LOC109218557
- LOC109231931
- LOC109207254
- LOC109216636
- LOC109243940
- LOC109222461
- LOC109226540
- LOC109232310 (acyl carrier protein 1, chloroplastic-like)
- LOC109241932
- LOC109218617 (carboxylesterase 1-like)
- LOC109235364
- LOC109217262
- LOC109210909
- LOC109231132
- LOC109229422
- ACO3_3
- LOC109241344
- LOC109220574
- LOC109210671
- LOC109240586
- LOC109205527
- LOC109243327
- LOC109224068 (lysM domain-containing GPI-anchored protein 1-like)
- LOC109225117 (isoflavone reductase-like protein)
- LOC109226638
- LOC109209872
- LOC109206129
- LOC109239730
- LOC109223378
- LOC109233217
- LOC109221039
- LOC109238418
- LOC109220057
- LOC109237216
- LOC109226705
- LOC109232175
- LOC109243314
- LOC109243953
- LOC109206223
- LOC109228906
- LOC109212365
- LOC109217782
- LOC109215372
- LOC109241466
- LOC109237278
- LOC109214353
- LOC109244746
- LOC109210315 (uncharacterized LOC109210315)
- LOC109232369
- LOC109235278 (truncated basic helix-loop-helix protein A)
- LOC109232137
- LOC109229608
- LOC109240425
- LOC109244767
- LOC109241115
- LOC109223363
- LOC109218453 (probable esterase KAI2)
- LOC109237863 (probable protein phosphatase 2C 38)
- LOC109243809
- LOC109217669 (4-coumarate--CoA ligase-like 6)
- LOC109245014
- LOC109208348
- LOC109243932
- LOC109217879
- LOC109212619
- A4A49_37150
- LOC109230951
- LOC109229405
- LOC109223821
- LOC109212945 (homogentisate geranylgeranyltransferase-like)
- LOC109216934
- LOC109227165
- LOC109223302
- LOC109225579
- LOC109219561
- LOC109225881
- LOC109235514
- LOC109210485
- LOC109243180
- LOC109234040
- LOC109210601
- LOC109242237
- LOC109231105
- LOC109223398
- LOC109212944
- LOC109210736
- LOC109219767 (BTB/POZ domain-containing protein DOT3-like)
- LOC109208181
- LOC109244569
- LOC109208884
- LOC109239377
- LOC109227046
- LOC109208179
- LOC109208725
- LOC109208358
- LOC109233250
- LOC109209323
- LOC109238253
- LOC109243941
- LOC109223235 (protein DETOXIFICATION 24-like)
- LOC109239374
- LOC109232227
- LOC109235369
- LOC109230729
- LOC109242464
- LOC109244427
- LOC109211320
- LOC109214247
- LOC109224979
- LOC109238006
- LOC109206427
- LOC109215249
- LOC109244981
- LOC109234256
- LOC109237416 (two-component response regulator ARR17-like)
- LOC109219937
- LOC109215538
- LOC109210418
- A4A49_10211
- LOC109231068
- LOC109211520
- LOC109231197
- SOV_1
- LOC109214087
- A4A49_16534
- A4A49_60623
- LOC109240420
- A4A49_51147
- A4A49_14500
- LOC109229507 (probable LRR receptor-like serine/threonine-protein kinase At1g06840)
- LOC109231087
- LOC109211876
- LOC109242159 (transcription factor IIIA-like)
- UPL6_1
- LOC109227403
- LOC109216314
- LOC109224801
- LOC109212493
- LOC109229258
- LOC109239811
- LOC109243354
- LOC109214943
- LOC109210684
- LOC109208241
- A4A49_06335
- LOC109226037
- LOC109221249
- A4A49_59946
- LOC109236553
- A4A49_32153
- LOC109242172
- LOC109223645
- A4A49_60655
- A4A49_07391
- LOC109242042
- LOC109235591
- LOC109223962
- LOC109235536
- LOC109210908
- LOC109211141
- LOC109210403
- LOC109228038
- LOC109234024
- LOC109224440
- LOC109232320
- A4A49_02124
- LOC109228864
- LOC109225837 (uncharacterized LOC109225837)
